Acyclovir
Oryctolagus cuniculus, Comparative Toxicogenomics Database, MeSH D000212

Acyclovir results in decreased activity of protein:
- GNMT (PMID 15181470)
